Organism: Homo sapiens
Source: DisGeNet, disease

Members (15):
AGK, CRYAA, CRYBB2, CRYGB, EPHA2, FYCO1, GCNT2, GJA8, HSF4, LEMD2, LIM2, LSS, MIP, NHS, SIPA1L3

Category: Congenital total cataract